iSynCJ816: Tryptophan metabolism
Organism: Synechocystis sp. PCC 6803
1 reaction and 1 gene.
The model file names no subsystems; reactions are grouped by the subsystem or pathway that their identifiers have in BiGG, VMH, KEGG or MetaCyc, so a group may be only a fragment of its pathway.

1. Aldehyde dehydrogenase (indole-3-acetaldehyde, NAD) (ALDD20x), EC 1.2.1.3
   H2O + Indole 3 acetaldehyde C10H9NO + NAD+ => 2 H+ + Indole 3 acetate C10H8NO2 + NADH  (cytosol)
   Genes: SGL_RS15360